EC 4.2.3.152: 2-epi-5-epi-valiolone synthase

Reaction catalysed:
- D-sedoheptulose 7-phosphate = 2-epi-5-epi-valiolone + phosphate
Other names: C7-cyclitol synthase
Comments:
- The enzyme is highly specific for alpha-D-sedoheptulopyranose 7-phosphate.
- It requires a divalent metal ion (Zn(2+) or Co(2+)) and an NAD(+) cofactor, which is transiently reduced during the reaction.
- The enzyme is involved in the biosynthesis of C7N-aminocyclitol natural products, such as the valienamine moiety of the antidiabetic drug acarbose and the crop protectant validamycin A. cf. EC 4.2.3.154 and EC 4.2.3.155.
Class: Lyases (EC 4.-.-.-) > Carbon-oxygen lyases (EC 4.2.-.-) > Acting on phosphates (EC 4.2.3.-)
Rhea reactions: D-sedoheptulose 7-phosphate = 2-epi-5-epi-valiolone + phosphate (RHEA:44184)
Cofactors recorded on its proteins: NAD(+) (6), Co(2+) (5), Zn(2+) (3)
Pathways recorded on its proteins:
- Antibiotic biosynthesis (2)

Swiss-Prot proteins (6 in 6 organisms):
- Actinomyces sp: cetA (A1YPR2)
- Actinoplanes sp. (strain ATCC 31044 / CBS 674.73 / SE50/110): acbC (Q9ZAE9)
- Allostigmatella aurantiaca (strain DW4/3-1) (Stigmatella aurantiaca): gacC (E3FKM2)
- Streptomyces albus (strain ATCC 21838 / DSM 41398 / FERM P-419 / JCM 4703 / NBRC 107858): salQ (A8D7K2)
- Streptomyces glaucescens: gacC (B0B0T7)
- Streptomyces hygroscopicus subsp. jinggangensis (strain 5008): valA (H2K887)
